Pathway figure: Schematic of biotin synthesis in E
Paper: Synthesis of the α, ω-Dicarboxylic Acid Precursor of Biotin by the Canonical Fatty Acid Biosynthetic Pathway. John E. Cronan, et al. Curr Opin Chem Biol. ;15(3):407-413. PMC3110577, Fig. 1
Possible Homo sapiens genes, matched automatically to the figure's text: MFAP1, NDUFAB1, FAS, AASS

Caption: Schematic of biotin synthesis in E. coli. The late steps of the pathway are shown, as is the bypass of BioC function by AasS-catalyzed formation of pimeloyl-ACP methyl ester in vivo or in vitro. See and for delineation of the modified fatty acid pathway engendered by BioC-catalyzed methylation of malonyl-CoA. Abbreviations: SAM, S-adenosyl methionine; KAPA, 7-keto-8-amino-pelargonic acid; DAPA, 7,8-diaminopelargonic acid; DTB, dethiobiotin; AMTOD, S-adenosyl-2-oxo-4-methylthiobutyric acid; SAH, S-adenosyl homocysteine; 5′-DOA, 5′-deoxyadenosine.
